EC 2.5.1.B43: bacteriochlorophyll a synthase (phytyl-transferring) (BRENDA)
Synonyms: bchG

Hitchcock, A.; Jackson, P.J.; Chidgey, J.W.; Dickman, M.J.; Hunter, C.N.; Canniffe, D.P. Biosynthesis of chlorophyll a in a purple bacterial phototroph and assembly into a plant chlorophyll-protein complex (2016), ACS Synth. Biol., 5, 948-954.
Organisms: Cereibacter sphaeroides
Protein: A4WRA3
Reaction and mechanism: phytyl diphosphate + bacteriochlorophyllide a = bacteriochlorophyll a + diphosphate (the enzyme catalyses the direct addition of a phytyl chain to bacteriochlorophyllide a via an ester bond with the 17-propionate residue resulting in bacteriochlorophyll a)
Natural substrates and products: bacteriochlorophyllide a + phytyl diphosphate -> bacteriochlorophyll a + diphosphate
Substrates and products: an engineered enzyme mutant is also active with chlorophyllide a and phytyl diphosphate producing chlorophyll a and diphosphate, cf. EC 2.5.1.62
Function: metabolism (bacteriochlorophyll and chlorophyll share a common biosynthetic pathway up to the precursor chlorophyllide)
Variants: improvements to photosynthetic efficiency can be achieved by manipulating pigment biosynthetic pathways of photosynthetic organisms in order to increase the spectral coverage for light absorption via development of organisms that can produce both bacteriochlorophylls and chlorophylls, engineering of the bacteriochlorophyll-utilizing anoxygenic phototroph Rhodobacter sphaeroides to make chlorophyll a. Deletion of genes responsible for the bacteriochlorophyll-specific modifications of chlorophyllide and replacement of the native bacteriochlorophyll synthase with a cyanobacterial chlorophyll synthase results in the production of chlorophyll a. Chlorophyll a can be assembled in vivo into the plant water-soluble chlorophyll protein, heterologously produced in Rhodobacter sphaeroides, method optimization, overview. Mutant subcloning in Escherichia coli strains JM109 and S17-1
pH optimum: 8 (assay at)
Temperature optimum: 25 °C (assay at)

Kim, E.J.; Kim, H.; Lee, J.K. The photoheterotrophic growth of bacteriochlorophyll synthase-deficient mutant of Rhodobacter sphaeroides is restored by I44F mutant chlorophyll synthase of Synechocystis sp. PCC 6803 (2016), J. Microbiol. Biotechnol., 26, 959-966.
Organisms: Cereibacter sphaeroides
Protein: bchG (Q9Z5D6) (gene bchG)
Natural substrates and products: bacteriochlorophyllide a + phytyl diphosphate -> bacteriochlorophyll a + diphosphate; bacteriochlorophyll synthase has a high degree of substrate specificity
Metals and ions: Mg2+ (required)
KM: 0.13 mM for bacteriochlorophyllide a (pH 7.6, 30°C, recombinant wild-type enzyme); 0.16 mM for bacteriochlorophyllide a (pH 7.6, 30°C, recombinant enzyme mutant R28I)
Function: evolution (the predicted sequence of ChlG of Synechocystis sp. PCC 6803 is considerably similar (35% identity) to that of Rhodobacter sphaeroides BchG, each enzyme has a high level of substrate specificity to distinguish its own substrate from the other. But the BchG activity of Synechocystis chlorophyll synthase mutant ChlGI44F and the ChlG activity of bacteriochlorophyll synthase mutant BchGF28I suggest that ChlG/EC 2.5.1.62 and BchG/EC 2.5.1.B43 are evolutionarily related enzymes, cf. EC 2.5.1.133); residue F28 is important for the substrate specificities of the enzyme
Variants: F28I (naturally occuring mutation, the mutant shows chlorophyll synthase, EC 2.5.1.62, ChlG, activity); a BchG mutant Rhodobacter sphaeroides BG1 strain is photosynthetically incompetent. Expression of gene chlG from Synechocystis sp. PCC 6803, encoding a chlorophyll synthase I44F mutant, EC 2.5.1.62, rescues the photoheterotrophical growth of the mutant cells. The Synechocystis mutated enzyme ChlGI44F shows phytyl-dependent bacteriohchlorophyll a synthase activity
pH optimum: 7.6 (assay at)
Temperature optimum: 30 °C (assay at)
Cloning: gene bchG, recombinant expression of wild-type and mutant enzymes in Escherichia coli strain BL21(DE3)
Names used: bchG